benzo(a)pyrene-7,8-dihydrodiol-9,10-epoxide-DNA
Homo sapiens, Comparative Toxicogenomics Database, MeSH C043931

Benzo(a)pyrene-7,8-dihydrodiol-9,10-epoxide-DNA results in increased phosphorylation of protein:
- H2AX (PMID 18848825)

Interactions in context:
- [ABCC4 protein results in increased export of benzo(a)pyrene 7,8-dihydrodiol] which results in decreased chemical synthesis of benzo(a)pyrene-7,8-dihydrodiol-9,10-epoxide-DNA (PMID 22155354)
- CYP1B1 gene SNP affects the reaction [Coal Tar results in increased abundance of benzo(a)pyrene-7,8-dihydrodiol-9,10-epoxide-DNA] (PMID 27188524)
- EPHX1 gene SNP affects the reaction [Coal Tar results in increased abundance of benzo(a)pyrene-7,8-dihydrodiol-9,10-epoxide-DNA] (PMID 27188524)
- ERCC1 gene polymorphism results in increased abundance of benzo(a)pyrene-7,8-dihydrodiol-9,10-epoxide-DNA (PMID 23203453)

Effects on cell and tissue processes:
- [7,8-Dihydro-7,8-dihydroxybenzo(a)pyrene 9,10-oxide results in decreased cellular response to DNA damage stimulus] which results in increased abundance of benzo(a)pyrene-7,8-dihydrodiol-9,10-epoxide-DNA, in Bronchi, Epithelial Cells, Cell Line (PMID 34454013)
- [Benzo(a)pyrene results in increased cellular response to DNA damage stimulus] which results in increased abundance of benzo(a)pyrene-7,8-dihydrodiol-9,10-epoxide-DNA, in Lung, Epithelial Cells, Cell Line (PMID 33393179)
- pinocembrin inhibits the reaction [[Benzo(a)pyrene results in increased cellular response to DNA damage stimulus] which results in increased abundance of benzo(a)pyrene-7,8-dihydrodiol-9,10-epoxide-DNA], in Lung, Epithelial Cells, Cell Line (PMID 33393179)
- benzo(a)pyrene-7,8-dihydrodiol-9,10-epoxide-DNA affects nucleotide-excision repair, in Blood (PMID 23203453)
- ERCC1 gene polymorphism affects the reaction [benzo(a)pyrene-7,8-dihydrodiol-9,10-epoxide-DNA affects nucleotide-excision repair], in Blood (PMID 23203453)
